Pathway: polypeptide chain elongation
Organism: Mesoplasma florum (strain ATCC 33453 / NBRC 100688 / NCTC 11704 / L1) (Acholeplasma florum)

Class: Protein biosynthesis

Member: Elongation factor P, gene efp (Mfl407), UniProt Q6F157
  Location: Cytoplasm
  Function: Involved in peptide bond synthesis. Stimulates efficient translation and peptide-bond synthesis on native or reconstituted 70S ribosomes in vitro. Probably functions indirectly by altering the affinity of the ribosome for aminoacyl-tRNA, thus increasing their reactivity as acceptors for peptidyl transferase.
  Evidence for the pathway: by sequence model
